Beta catenin degradation signaling (Xenopus) ( Xenopus axis formation Wnt signaling pathway Diagram )
Source: INOH, through Pathway Commons. Organism: Homo sapiens.
The pairs below are inferred automatically from reactions and complexes. Any citations are for those, not for the pair itself. Where INOH names a whole class, such as kinases, every member is listed, tested or not.

Network:
- Found in complexes with one another: BTRC, CUL1, SKP1 [PMID 9736735, 9990852, 10097128, 10230406, 10471509, 10644755 and 100 more].

Genes (3): BTRC, CUL1, SKP1